Pathway figure: Overall results depicted in the networks of AA and glucose transporters and mTOR, Jak2-Stat5, insulin, and AMPK signaling with log2 fold change at 15 relative to −15 d postpartum
Paper: Gene Networks Driving Bovine Mammary Protein Synthesis During the Lactation Cycle. Massimo Bionaz, et al. Bioinform Biol Insights. 2011;5:83-98. PMC3118679, F6
Candidate Homo sapiens genes, from OCR of the figure and alias matching: INSR, SLC2A1, RS1, JAK2, LARS2, TSC1, LALBA, TSC2, RHEB, EEF2, MAPK14, MTOR, EEF2K, EBP, ELF3, RPS6, EIF4E, RPL4, RPL22, RPL23

Caption: Overall results depicted in the networks of AA and glucose transporters and mTOR, Jak2-Stat5, insulin, and AMPK signaling with log2 fold change at 15 relative to −15 d postpartum. The overall pathway was built using Ingenuity Pathway Analysis software. Grey-shaded objects denote measured genes with not significant change, red-shaded object denote up-regulation, and green-shaded objects down-regulation in expression relative to −15 days in milk. The expression of LALBA has been previously measured in the same samples. Arrow denote relationships (P = phosphorylation, PP = protein-protein interaction, PR = protein-RNA interaction, E = effect on expression, A = activation). Dotted lines denote indirect effect. See caption for for detailed explanation.
